Pgf: innate immunity interactions
Curated in InnateDB. Organism: Mus musculus.

Complex of 291 interactors (physical association; G3bp1 rna, Mug1 rna, Sepsecs rna, Kif24 rna, Rtn3 rna, Tmem210 rna, Bpifb5 rna, Bcas1 rna, Mamld1 rna, 4933411K16Rik rna, Mfge8 rna, Tead3 rna, Cope rna, P4htm rna, Dnttip1 rna, Rab11fip2 rna, Dnajc10 rna, Src rna, Fbxo28 rna, Fstl4 rna, Mrpl15 rna, Zc3h10 rna, Mob3b rna, Mt4 rna, Bdkrb1 rna, Hmox1 rna, 6030452D12Rik rna, Ubr3 rna, Ikbke rna, Ctnna1 rna, Dcaf7 rna, Kndc1 rna, Camk1g rna, Dcaf5 rna, Hira rna, Ranbp2 rna, Kpnb1 rna, Mink1 rna, BC025446 rna, 1700019G17Rik rna, Ddx17 rna, Taar9 rna, Pgf rna, Mapk8ip2 rna, Rps2 rna, Slc25a4 rna, Chid1 rna, Slc25a1 rna, Pycrl rna, Tmprss3 rna, Gm6460 rna, Draxin rna, Tnxb rna, Fus rna, Rangap1 rna, Stk17b rna, Gtpbp6 rna, Fgfr4 rna, Miox rna, 2310061C15Rik rna, Tnrc6c rna, Nlrc5 rna, Epn1 rna, Dlst rna, Neu1 rna, Asb13 rna, Rere rna, Luc7l2 rna, Srsf1 rna, Ccnc rna, Ebf4 rna, Chd4 rna, Mknk2 rna, Hadh rna, Scarf2 rna, 2310036O22Rik rna, Acsf2 rna, Cxcr4 rna, Ddi2 rna, Mtch2 rna, Zfp692 rna, Ifngr2 rna, March6 rna, Rundc3a rna, Snhg3 rna, Kpna2 rna, Sox15 rna, BC005537 rna, Hdac10 rna, Pcsk7 rna, Npm3 rna, Pfkl rna, Gabarap rna, Serpina10 rna, Ddx51 rna, Sdk2 rna, Csnk1g2 rna, Pi4ka rna, Rnf115 rna, Sumo3 rna, Gnpat rna, Masp2 rna, Tbrg4 rna, Vamp2 rna, Sdf2l1 rna, Alg9 rna, Cth rna, Parvg rna, Tssk5 rna, Sh3rf1 rna, Zranb2 rna, Sec24c rna, Recql5 rna, Psmd6 rna, Parl rna, Rsl24d1 rna, Rnf5 rna, Mdn1 rna, Rab4b rna, Rexo1 rna, Thumpd3 rna, Atp13a2 rna, Pou2af1 rna, Timm23 rna, Chd3 rna, Tmbim6 rna, Ifrd2 rna, Srsf5 rna, Gnas rna, Smg5 rna, Hnrnpab rna, Mal rna, Pex19 rna, Srpr rna, Rnf4 rna, Olfr1163 rna, Traf2 rna, Bap1 rna, Aspa rna, Shisa5 rna, Acaca rna, Ddx50 rna, Olfr684 rna, Rbx1 rna, Coq6 rna, Dtnb rna, Eif4g1 rna, Morc2a rna, Opn5 rna, Anapc2 rna, Lrrc33 rna, Rabggtb rna, Pdia6 rna, Tcf3 rna, Glt8d1 rna, Wdr61 rna, Inhbb rna, Adnp2 rna, Ilf3 rna, Ubp1 rna, Ranbp3 rna, R3hdm1 rna, Mcm7 rna, Xrn2 rna, Hiat1 rna, Mcm4 rna, Pa2g4 rna, P2rx4 rna, Dand5 rna, Slc29a1 rna, Elovl1 rna, Ccna2 rna, Rbm38 rna, Dtymk rna, Appbp2 rna, ORF61 rna, Mef2d rna, Mkrn1 rna, Tkt rna, Ddx49 rna, Dgkz rna, Amy1 rna, Nat10 rna, Ankzf1 rna, Cabin1 rna, Ptp4a2 rna, Lactb2 rna, Pml rna, Imp3 rna, Polr2d rna, Bst2 rna, Emd rna, 2010204K13Rik rna, D4Wsu53e rna, Lrrc71 rna, Rcl1 rna, Arhgap23 rna, Ahcy rna, Bhlhe40 rna, Cyb5r1 rna, Bag3 rna, Ivns1abp rna, Lphn1 rna, Ak2 rna, Spcs3 rna, Tug1 rna, Nedd8 rna, B4galt1 rna, Pitpnm2 rna, 2410001C21Rik rna, Actc1 rna, Rasal1 rna, Rnf123 rna, TDPOZ1 rna, 1300001I01Rik rna, Xrcc6bp1 rna, Rer1 rna, Cyb5b rna, Pcnp rna, Stmn1 rna, Nup62 rna, Gna11 rna, Ncapd2 rna, Dpp7 rna, Vipas39 rna, Arfgap1 rna, Cd72 rna, Mll2 rna, Klhdc2 rna, Mll3 rna, Rmnd1 rna, 2810008D09Rik rna, Wdr77 rna, Slc35c2 rna, Tlk2 rna, Pdcd6 rna, Irf3 rna, Rgl2 rna, Rrnad1 rna, Clk1 rna, BC005624 rna, Zcchc17 rna, Fermt3 rna, Dync1li1 rna, Ing4 rna, Ace rna, Mettl22 rna, Tef rna, Dnaja3 rna, Pafah1b3 rna, Pdcd11 rna, Atp2a1 rna, Sall1 rna, Ctsa rna, Atg4d rna, Rbm6 rna, Slc25a12 rna, Psmb7 rna, Dctn2 rna, Ino80 rna, Chtop rna, Fbxl3 rna, Bmi1 rna, Csnk1d rna, Arl1 rna, Clcn4-2 rna, Tuba3a rna, Oxct1 rna, Trim25 rna, Tbc1d23 rna, Pnp rna, Mbtd1 rna, Trim11 rna, Akt3 rna, Kif1c rna, Prpsap1 rna, Smap2 rna, Larp1 rna, Olfr456 rna, Supt4h1 rna, Spata2 rna, Uhrf1bp1l rna, Sae1 rna). rna immunoprecipitation, B cell, spleen, PMID 23553835